2-heptenal
Homo sapiens, Comparative Toxicogenomics Database, MeSH C064600

Interactions in context:
- AKR1B1 protein results in increased reduction of 2-heptenal (PMID 9890881)
